EC 3.2.1.192: ginsenoside Rb1 beta-glucosidase (BRENDA)
Reaction: ginsenoside Rb1 + 2 H2O = ginsenoside Rg3 + 2 D-glucopyranose
Class: Hydrolases > Glycosylases > Glycosidases, i.e. enzymes that hydrolyse O- and S-glycosyl compounds
KEGG pathways: Starch and sucrose metabolism
MetaCyc pathways: cyclobis-(1rarr6)-alpha-nigerosyl degradation; ginsenoside degradation I; ginsenoside degradation II
BRENDA pathways: ginsenoside metabolism

Protein:
- Paecilomyces sp. (in: Eurotiomycetes), Paecilomyces sp. (in: Eurotiomycetes) 220 Bainier, Gordonia terrae, Gordonia terrae DSM 43249, Gordonia terrae NBRC 100016, Lacticaseibacillus rhamnosus, Lacticaseibacillus rhamnosus GG, Aspergillus sp., Aspergillus niger, Aspergillus niger KCCM, Aspergillus niger KCCM 11239, Flavobacterium johnsoniae, Flavobacterium johnsoniae UW101T, Mucilaginibacter sp. [Yan 2008, Shin 2015, Ku 2016, Wan 2015, Zhu 2023]
- isolated from Panax ginseng collected from Ji-an City (Jilin, China), endophytic bacterium; Burkholderia sp. GE 17-7 [Fu 2017]
- isolated from raw milk; Paenibacillus sp. MBT213 [Renchinkhand 2017]
- purified from ginseng soil; Aspergillus versicolor, Aspergillus versicolor LFJ1403 [Lin 2015]
- A0A142G555; Microbacterium esteraromaticum [Huq 2016]
- H2DGJ3; Microbacterium esteraromaticum [Zhu 2023]
- L0EKB3; Pseudonocardia sp. [Zhu 2023]
- L0EKQ7; Microbacterium sp. Gsoil167 [Zhu 2023]
- Theth_1706 (F7YVT1); Pseudothermotoga thermarum, Pseudothermotoga thermarum DSM 5069 T [Pei 2015]
- Tpet_0898 (A5IL43); Thermotoga petrophila, Thermotoga petrophila ATCC BAA-488, Thermotoga petrophila DSM 13995, Thermotoga petrophila RKU-1 [Xie 2015, Zhu 2023]

Reaction and mechanism:
- ginsenoside Rb1 + 2 H2O = ginsenoside Rg3 + 2 D-glucopyranose (overall reaction); Paecilomyces sp. (in: Eurotiomycetes) [Yan 2008]

Natural substrates and products:
- ginsenoside F1 + H2O -> protopanaxatriol + D-glucose (reaction of EC 3.2.1.194); Microbacterium esteraromaticum [Huq 2016]
- ginsenoside Rb1 + H2O -> ginsenoside Rd + D-glucopyranose; Aspergillus versicolor, Aspergillus versicolor LFJ1403, Burkholderia sp. GE 17-7, Thermotoga petrophila, Thermotoga petrophila DSM 13995, Thermotoga petrophila RKU-1, Thermotoga petrophila ATCC BAA-488, Lacticaseibacillus rhamnosus, Lacticaseibacillus rhamnosus GG, Pseudothermotoga thermarum, Pseudothermotoga thermarum DSM 5069 T, Paenibacillus sp. MBT213 [Lin 2015, Fu 2017, Xie 2015, Ku 2016, Pei 2015, Renchinkhand 2017]
- ginsenoside Rb1 + H2O -> ginsenoside Rd + D-glucose; Gordonia terrae [Shin 2015]
- ginsenoside Rb1 + H2O -> ginsenoside Rg3 + 2 D-glucose; Microbacterium esteraromaticum [Huq 2016]
- ginsenoside Rb1 + H2O -> ginsenoside Rg3 + D-glucopyranose (direct conversion of Rb1 into Rg3); Thermotoga petrophila, Pseudothermotoga thermarum [Xie 2015, Pei 2015]
- ginsenoside Rd + H2O -> ginsenoside Rg3 + D-glucopyranose; Burkholderia sp. GE 17-7, Thermotoga petrophila, Thermotoga petrophila DSM 13995, Thermotoga petrophila RKU-1, Thermotoga petrophila ATCC BAA-488, Pseudothermotoga thermarum, Pseudothermotoga thermarum DSM 5069 T [Fu 2017, Xie 2015, Pei 2015]
- ginsenoside Rd + H2O -> ginsenoside Rg3 + D-glucose; Microbacterium esteraromaticum, Gordonia terrae [Huq 2016, Shin 2015]
- ginsenoside Re + H2O -> ginsenoside Rg2 + L-rhamnose (reaction of EC 3.2.1.194); Microbacterium esteraromaticum [Huq 2016]
- ginsenoside Rg1 + H2O -> ginsenoside Rh1 + D-glucose (reaction of EC 3.2.1.194); Microbacterium esteraromaticum [Huq 2016]

Substrates and products:
- beta-galactosidase from Aspergillus sp. displays beta-glucosidase activity, which is responsible for its ability to transform major ginsenoside Rb1 to rare ginsenoside F2 and to ginsenoside Rg3 via ginsenoside Rd. Ginsenoside Rg3 can be selectively hydrolyzed and only Rh2 is obtained with this beta-galactosidase. Before hydrolysis, an Rg3 inclusion complex is prepared with hydroxypropyl-b-cyclodextrin (HP-beta-CD) to improve the aqueous solubility. The solubility of Rg3 increases 74.6fold, and the phase solubility curve displays a typical AL-type, which indicates the formation of a 1:1 inclusion complex. Using an enzyme loading of 500 U/g Rg3, the highest Rg3 conversion of 90.6% and Rh2 yield of 88.5% are obtained after 24 h at 60°C. Ginsenoside F2 is not converted into ginsenoside Rh2 and this is not converted into the protopanaxadiol aglycone; Aspergillus sp. [Wan 2015]
- no hydrolysis of the 20-O-alpha-D-(1->6)-arabinopyranosidic bond of ginsenoside Rb2 and the 20-O-beta-D-(1->6)-xylosidic bond of ginsenoside Rb3. It does not hydrolyse the 3-O-beta-glucosidic bond of ginsenoside Rb1, Rb2, Rb3; Paecilomyces sp. (in: Eurotiomycetes) [Yan 2008]
- substrate and product analysis by thin layer chromatography and 13C-NMR spectroscopy. Maximum conversion rate of ginsenoside Rb1 to Rg3 is 98%; Burkholderia sp. GE 17-7 [Fu 2017]
- substrate specificity of beta-glucosidase from Gordonia terrae for ginsenosides, overview. The purified recombinant enzyme specifically hydrolyzes the glucopyranosides at the C-20 position in protopanaxadiol (PPD)-type ginsenosides and hydrolyzes the glucopyranoside at the C-6 or C-20 position in protopanaxatriol (PPT)-type ginsenosides. The enzyme is a beta-glucosidase with xylopyranoside-hydrolyzing activity that is active with 4-nitrophenyl-beta-D-xylopyranoside and 2-nitrophenyl-beta-D-xylopyranoside. The specific activity for PPD-type ginsenosides as substrates is in the order gypenoside XVII > gypenoside LXXV > Rb1 > F2 > compound K > Rd, and the products are F2, compound K, Rd, Rh2, APPD, and Rg3, respectively. The specific activity for PPT-type ginsenosides as substrates follows the order F1 > Re > Rg1 > notoginsenoside R1 > Rh1 and the products of which are APPT, Rg2, Rh1, notoginsenoside R2, and APPT, respectively. No activity with ginsenosides Rb2, Rc, Compound Mc, Compound Mc-1, Compound O, and Compound Y, as well as with notoginsenoside R2 and ginsenoside Rg2. No activity is found for 4-nitrophenyl-alpha-D-glucopyranoside, 4-nitrophenyl-beta-D-galactopyranoside, 4-nitrophenyl-alpha-D-galactopyranoside, 4-nitrophenyl-alpha-L-arabinofuranose, 4-nitrophenyl-alpha-L-arabinopyranose, or 4-nitrophenyl-alpha-L-rhamnopyranoside; Gordonia terrae [Shin 2015]
- the beta-glucosidase exhibits high selectivity to cleave the outer and inner glucopyranosyl moieties at the C-20 carbon of ginsenoside Rb1 and catalyzes the conversion of ginsenoside Rb1 or Rd to the more pharmacologically active minor ginsenoside 20(S)-Rg3. The enzyme is also able to hydrolyze cellobiose and gentiobiose. No activity is detected with 4-nitrophenyl-beta-D-galactopyranoside, 4-nitrophenyl-beta-D-xylopyranoside, 4-nitrophenyl-alpha-L-arabinofuranoside, carboxymethyl cellulose, and sucrose; Pseudothermotoga thermarum, Pseudothermotoga thermarum DSM 5069 T [Pei 2015]
- the beta-glucosidase shows preference for cleaving the outer and inner glucopyranosyl moieties at the C-20 carbon of ginsenoside Rb1, which produces the pharmacologically active minor ginsenoside 20(S)-Rg3, via graded hydrolysis of the two glucoses at C-20 or direct hydrolysis of the inner glucoses at C-20. The ginsenoside Rg3 exists as two optical isomers, ginsenoside 20(S)-Rg3 and 20(R)-Rg3. The 20(S)-Rg3 isomer is superior to the 20(R)-Rg3 isomer in terms of its water solubility and bioavailability because of the spatial arrangement of the hydroxyl group on carbon 20. No or poor activity with ginsenosides Rb2, Rc, (S)-Rh2, (S)-Rg3, Rg2, and (S)-Rh1 as substrates, no activity with 4-nitrophenyl-beta-D-galactopyranoside, 4-nitrophenyl-alpha--L-arabinofuranoside, 4-nitrophenyl-alpha-L-arabinopyranoside, 4-nitrophenyl-alpha-L-rhamnopyranoside, 4-nitrophenyl-beta-D-xylopyranoside. Low activity with gentiobiose and cellobiose. No activity with laminaribiose and sucrose. The enzyme also has broadly specific beta-glucosidase activity against a wide range of substrates with different glycosidic bonds, including aryl-beta-glucosidic bonds and alkyl-beta-glucosidic bonds, and oligosaccharides; Thermotoga petrophila, Thermotoga petrophila DSM 13995, Thermotoga petrophila RKU-1, Thermotoga petrophila ATCC BAA-488 [Xie 2015]
- the recombinant beta-glucosidase enzyme (bgp1) hydrolyzes all glucose moieties attached to the C-20 position of the ginsenosides Rg1, Re, Rb1, Rd, and F1. The products include pharmacologically active minor ginsenosides Rh1, Rg2, Rg3, F1, and protopanaxatriol. TLC and HPLC analysis of ginsenoside transformation by enzyme bgp1, overview; Microbacterium esteraromaticum [Huq 2016]
- 2-nitrophenyl beta-D-glucopyranoside + H2O -> 2-nitrophenol + beta-D-glucopyranose (low activity); Thermotoga petrophila, Thermotoga petrophila DSM 13995, Thermotoga petrophila RKU-1, Thermotoga petrophila ATCC BAA-488 [Xie 2015]
- 2-nitrophenyl beta-D-glucopyranoside + H2O -> 2-nitrophenol + beta-D-glucose; Aspergillus sp. [Wan 2015]
- 2-nitrophenyl-beta-D-glucopyranoside + H2O -> 2-nitrophenol + beta-D-glucopyranose; Gordonia terrae [Shin 2015]
- 4-nitrophenyl beta-D-glucopyranoside + H2O -> 4-nitrophenol + beta-D-glucopyranose; Aspergillus versicolor, Aspergillus versicolor LFJ1403, Thermotoga petrophila, Lacticaseibacillus rhamnosus, Lacticaseibacillus rhamnosus GG, Pseudothermotoga thermarum, Pseudothermotoga thermarum DSM 5069 T, Pseudonocardia sp., Aspergillus niger, Microbacterium sp. Gsoil167, Mucilaginibacter sp., Aspergillus niger KCCM 11239, Aspergillus niger KCCM [Lin 2015, Xie 2015, Ku 2016, Pei 2015, Zhu 2023]
- 4-nitrophenyl beta-D-glucopyranoside + H2O -> 4-nitrophenol + beta-D-glucose; Aspergillus sp. [Wan 2015]
- 4-nitrophenyl beta-D-glucoside + H2O -> 4-nitrophenol + D-glucopyranose (no hydrolysis of 4-nitrophenyl-alpha-D-glucoside or 4-nitrophenyl-beta-D-xyloside); Paecilomyces sp. (in: Eurotiomycetes) [Yan 2008]
- 4-nitrophenyl-beta-D-glucopyranoside + H2O -> 4-nitrophenol + beta-D-glucopyranose; Gordonia terrae [Shin 2015]
- gentiobiose + H2O -> D-glucopyranose; Paecilomyces sp. (in: Eurotiomycetes) [Yan 2008]
- ginsenoside compound K + H2O -> 20(S)-protopanaxadiol + D-glucopyranose (33% activity compared to 4-nitrophenyl beta-D-glucopyranoside); Pseudothermotoga thermarum [Pei 2015]
- ginsenoside compound K + H2O -> 20(S)-protopanaxadiol + D-glucopyranose (35% activity compared to ginsenoside Rb1); Thermotoga petrophila [Xie 2015]
- ginsenoside F2 + H2O -> ginsenoside 20(S)-Rh2 + D-glucopyranose (34% activity compared to 4-nitrophenyl beta-D-glucopyranoside); Pseudothermotoga thermarum [Pei 2015]
- ginsenoside F2 + H2O -> ginsenoside 20(S)-Rh2 + D-glucopyranose (91% activity compared to ginsenoside Rb1); Thermotoga petrophila [Xie 2015]
- ginsenoside Rb1 + H2O -> ginsenoside Rd + D-glucopyranose; Aspergillus sp., Pseudonocardia sp., Thermotoga petrophila, Aspergillus niger, Flavobacterium johnsoniae, Gordonia terrae, Microbacterium esteraromaticum, Microbacterium sp. Gsoil167, Mucilaginibacter sp., Aspergillus niger KCCM 11239, Aspergillus niger KCCM, Flavobacterium johnsoniae UW101T [Wan 2015, Zhu 2023]
- ginsenoside Rb1 + H2O -> ginsenoside Rd + D-glucopyranose (118% activity compared to 4-nitrophenyl beta-D-glucopyranoside); Pseudothermotoga thermarum, Pseudothermotoga thermarum DSM 5069 T [Pei 2015]
- ginsenoside Rb1 + H2O -> ginsenoside Rd + D-glucopyranose (best ginsenoside substrate); Thermotoga petrophila, Thermotoga petrophila DSM 13995, Thermotoga petrophila RKU-1, Thermotoga petrophila ATCC BAA-488 [Xie 2015]
- ginsenoside Rb1 + H2O -> ginsenoside Rd + D-glucopyranose (hydrolysis of 20-O-beta-D-glucosyl-beta-D-(1->6)-glucosidic bond); Paecilomyces sp. (in: Eurotiomycetes) [Yan 2008]
- ginsenoside Rd + H2O -> ginsenoside 20(S)-Rg3 + D-glucopyranose (43% activity compared to 4-nitrophenyl beta-D-glucopyranoside); Pseudothermotoga thermarum [Pei 2015]
- ginsenoside Rd + H2O -> ginsenoside 20(S)-Rg3 + D-glucopyranose (84% activity compared to ginsenoside Rb1); Thermotoga petrophila [Xie 2015]
- ginsenoside Rd + H2O -> ginsenoside Rg3 + D-glucopyranose; Aspergillus sp., Pseudonocardia sp., Thermotoga petrophila, Aspergillus niger, Flavobacterium johnsoniae, Gordonia terrae, Microbacterium esteraromaticum, Microbacterium sp. Gsoil167, Mucilaginibacter sp., Aspergillus niger KCCM 11239, Aspergillus niger KCCM, Flavobacterium johnsoniae UW101T [Wan 2015, Zhu 2023]
- ginsenoside Rd + H2O -> ginsenoside Rg3 + D-glucopyranose (hydrolyzes the 20-O-glucoside of Rd at 44% of the activity compared to the hydrolysis of the 20-O-beta-D-glucosyl-beta-D-(1->6)-glucosidic bond of ginsenoside Rb1); Paecilomyces sp. (in: Eurotiomycetes) [Yan 2008]
- ginsenoside Re + H2O -> ginsenoside Rg2 + D-glucopyranose (110% activity compared to 4-nitrophenyl beta-D-glucopyranoside); Pseudothermotoga thermarum [Pei 2015]
- ginsenoside Re + H2O -> ginsenoside Rg2 + D-glucopyranose (81% activity compared to ginsenoside Rb1); Thermotoga petrophila [Xie 2015]
- ginsenoside Rg1 + H2O -> ginsenoside 20(S)-Rh1 + D-glucopyranose (64% activity compared to ginsenoside Rb1); Thermotoga petrophila [Xie 2015]
- ginsenoside Rg1 + H2O -> ginsenoside 20(S)-Rh1 + D-glucopyranose (81% activity compared to 4-nitrophenyl beta-D-glucopyranoside); Pseudothermotoga thermarum [Pei 2015]
- ginsenoside Rg3 + H2O -> aglycon protopanaxadiol + D-glucopyranose; Microbacterium sp. Gsoil167 [Zhu 2023]

Metals and ions:
- no or poor effects by 1 mM of Ni2+, Fe3+, Mg2+, Zn2+, K+, Ca2+, Li+, and Co2+; Pseudothermotoga thermarum [Pei 2015]
- Ca2+ (activates about 1.5fold at 5 mM, stabilizes the purified recombinant enzyme); Thermotoga petrophila [Xie 2015]
- Co2+ (activates about 1.5fold at 5 mM, does not stabilize the purified recombinant enzyme); Thermotoga petrophila [Xie 2015]
- Mn2+ (activates about 1.5fold at 5 mM, stabilizes the purified recombinant enzyme); Thermotoga petrophila [Xie 2015]

Activators (+):
- no effect by 10 mM EDTA; Pseudothermotoga thermarum [Pei 2015]
- Al3+ (20% activation at 1 mM); Pseudothermotoga thermarum [Pei 2015]
- methanol (activates 14% at 5%, inhibits 20% at 30%); Thermotoga petrophila [Xie 2015]
- Mn2+ (41% activation at 1 mM); Pseudothermotoga thermarum [Pei 2015]

Inhibitors (-):
- no effect by 10 mM EDTA; Pseudothermotoga thermarum [Pei 2015]
- no significant effect of 5 mM EDTA on the enzyme activity; Thermotoga petrophila [Xie 2015]
- Ag+ (81% inhibition at 1 mM); Pseudothermotoga thermarum [Pei 2015]
- Al3+ (67% inhibition at 5 mM); Thermotoga petrophila [Xie 2015]
- Cu2+ (20% inhibition at 1 mM); Pseudothermotoga thermarum [Pei 2015]
- Cu2+ (40% inhibition at 5 mM); Thermotoga petrophila [Xie 2015]
- DMSO (inhibits 26% at 15% and 42% at 30%); Thermotoga petrophila [Xie 2015]
- ethanol (inhibits 20% at 15% and 45% at 30%); Thermotoga petrophila [Xie 2015]
- ethanol (inhibits 88% at 20% v/v, 30% at 10% v/v); Pseudothermotoga thermarum [Pei 2015]
- Fe2+ (23% inhibition at 1 mM); Pseudothermotoga thermarum [Pei 2015]
- Hg2+ (94% inhibition at 1 mM); Pseudothermotoga thermarum [Pei 2015]
- Hg2+ (complete inhibition at 1-5 mM); Thermotoga petrophila [Xie 2015]
- methanol (activates 14% at 5%, inhibits 20% at 30%); Thermotoga petrophila [Xie 2015]
- methanol (inhibits 94% at 20% v/v, 12% at 10% v/v); Pseudothermotoga thermarum [Pei 2015]
- NH4+ (45% inhibition at 5 mM); Thermotoga petrophila [Xie 2015]

KM:
- Michaelis-Menten kinetics; Gordonia terrae [Shin 2015]
- 0.037 mM for 4-nitrophenyl beta-D-glucopyranoside (at pH 7.0 and 25°C); Mucilaginibacter sp. [Zhu 2023]
- 0.065 mM for 4-nitrophenyl beta-D-glucopyranoside (pH 5.0, 90°C, recombinant enzyme); Pseudothermotoga thermarum [Pei 2015]
- 0.072 mM for ginsenoside Rb1 (pH 3.5, 45°C); Paecilomyces sp. (in: Eurotiomycetes) [Yan 2008]
- 0.111 mM for 4-nitrophenyl beta-D-glucoside (pH 3.5, 45°C); Paecilomyces sp. (in: Eurotiomycetes) [Yan 2008]
- 0.805 mM for ginsenoside Rd (pH 3.5, 45°C); Paecilomyces sp. (in: Eurotiomycetes) [Yan 2008]
- 1.6 mM for ginsenoside Rb1 (at pH 5.0 and 90°C); Thermotoga petrophila [Zhu 2023]
- 14.66 mM for 4-nitrophenyl-beta-D-glucopyranoside (recombinant enzyme, pH 6.5, 30°C); Gordonia terrae [Shin 2015]
- 14.66 mM for ginsenoside Rb1 (at pH 6.5 and 30°C); Gordonia terrae [Zhu 2023]
- 2.46 mM for ginsenoside Rb1 (recombinant enzyme, pH 6.5, 30°C); Gordonia terrae [Shin 2015]
- 2.74 mM for ginsenoside Rd (recombinant enzyme, pH 6.5, 30°C); Gordonia terrae [Shin 2015]
- 6.36 mM for 4-nitrophenyl beta-D-glucopyranoside (at pH 7.0 and 37°C); Pseudonocardia sp. [Zhu 2023]

kcat:
- 121 s-1 for 4-nitrophenyl beta-D-glucopyranoside (pH 5.0, 90°C, recombinant enzyme); Pseudothermotoga thermarum [Pei 2015]
- 6.06 s-1 for ginsenoside Rd (recombinant enzyme, pH 6.5, 30°C); Gordonia terrae [Shin 2015]
- 6292 s-1 for 4-nitrophenyl-beta-D-glucopyranoside (recombinant enzyme, pH 6.5, 30°C); Gordonia terrae [Shin 2015]
- 82.87 s-1 for ginsenoside Rb1 (recombinant enzyme, pH 6.5, 30°C); Gordonia terrae [Shin 2015]

kcat/KM:
- 1057.7 mM-1 s-1 for 4-nitrophenyl-beta-D-glucopyranoside (recombinant enzyme, pH 6.5, 30°C); Gordonia terrae [Shin 2015]
- 1861 mM-1 s-1 for 4-nitrophenyl beta-D-glucopyranoside (pH 5.0, 90°C, recombinant enzyme); Pseudothermotoga thermarum [Pei 2015]
- 2.21 mM-1 s-1 for ginsenoside Rd (recombinant enzyme, pH 6.5, 30°C); Gordonia terrae [Shin 2015]
- 33.69 mM-1 s-1 for ginsenoside Rb1 (recombinant enzyme, pH 6.5, 30°C); Gordonia terrae [Shin 2015]

Specific activity:
- at a concentration of 0.75 U/mL of the enzyme, a temperature of 85°C and pH 5.0,10 g/l ginsenoside Rb1 is transformed into 6.9 g/l Rg3 within 60 min with a corresponding molar conversion of 97.8%; Pseudothermotoga thermarum [Pei 2015]
- crude enzyme of strain MBT213 exhibits high conversion capacity on ginsenoside Rb1 into ginsenoside Rd, under optimal conditions for 14 days, 3.794 mg/ml of ginsenoside Rb1 is fully hydrolyzed by crude enzyme of strain MBT213; Paenibacillus sp. MBT213 [Renchinkhand 2017]
- effectivity of ginsenoside production, overview; Gordonia terrae [Shin 2015]
- in a reaction at 90°C and pH 5.0, 10 g/l of ginsenoside Rb1 is transformed into 6.93 g/l of Rg3 within 90 min, with a corresponding molar conversion of 97.9 %, and Rg3 productivity of 4620 mg/l/h; Thermotoga petrophila [Xie 2015]
- 0.014 µmol/min/mg (substrate 4-nitrophenyl beta-D-glucopyranoside, pH 5.6, 37°C); Aspergillus sp. [Wan 2015]
- 16.4 µmol/min/mg (purified recombinant enzyme, substrate ginsenoside Rd, pH 6.5, 30°C); Gordonia terrae [Shin 2015]
- 250 µmol/min/mg (purified recombinant enzyme, substrate ginsenoside Rb1, pH 6.5, 30°C); Gordonia terrae [Shin 2015]
- 6.54 µmol/min/mg (substrate 2-nitrophenyl beta-D-glucopyranoside, pH 5.6, 37°C); Aspergillus sp. [Wan 2015]
- 70.7 µmol/min/mg (purified recombinant His-tagged enzyme, pH 5.0, 90°C, substrate is 4-nitrophenyl beta-D-glucopyranoside); Pseudothermotoga thermarum [Pei 2015]
- 95.7 µmol/min/mg (purified recombinant His-tagged enzyme, pH 5.0, 90°C, substrate is 4-nitrophenyl beta-D-glucopyranoside); Thermotoga petrophila [Xie 2015]

Function:
- evolution (the enzyme belongs to the glycosyl hydrolase family 3, GH3); Pseudothermotoga thermarum [Pei 2015]
- evolution (the enzyme belongs to the glycosyl hydrolase family 3, GH3. Alignment of the Tpebgl3 cluster with several GH3 beta-glucosidases indicates that they share some conserved motifs: CIHKFV (residues 162-167), GFVMSDWYAGDN (residues 238-249) and IVISRISGEGYDRK (residues 452-463)); Thermotoga petrophila [Xie 2015]
- physiological function (ginsenoside Rd is the main hydrolyzed product of ginsenoside Rb1, Rb2, and Rc, which are contained more than 80% in ginseng roots. Also ginsenoside Rd is the major precursor of ginsenoside Rg3, Rh2, F2 and compound K, which have high biological activities); Paenibacillus sp. MBT213 [Renchinkhand 2017]

Expression:
- up-regulated (2-5% cellobiose induce enzyme expression); Lacticaseibacillus rhamnosus [Ku 2016]

Localisation:
- extracellular (strain LFJ1403 secretes ginsenoside-converting enzymes in the spore production phase of plate culture); Aspergillus versicolor [Lin 2015]

Source tissue:
- at pH 6.0, 40°C, and 2% w/v cellobiose beta-glucosidase production in Lactobacillus rhamnosus strain GG is enhanced by 25fold, optimization of microbial media composition for production of beta-glucosidase from strain GG, overview; Lacticaseibacillus rhamnosus [Ku 2016]
- crude enzyme of strain MBT213 exhibits high conversion capacity on ginsenoside Rb1 into ginsenoside Rd. After 10 days of optimal reaction conditions for the crude enzyme, ginsenoside Rb1 is fully converted to ginsenoside Rd; Paenibacillus sp. MBT213 [Renchinkhand 2017]
- mycelium (enzyme production of ginsenoside Rd is highest at pH 5.0, 37°C, compariosn of enzyme activities in different biotransformation systems within 96 h, overview); Aspergillus versicolor [Lin 2015]

Subunits:
- 1 * 123000, SDS-PAGE; Aspergillus niger [Zhu 2023]
- x * 78000, SDS-PAGE; Gordonia terrae [Zhu 2023]
- x * 79000, SDS-PAGE; Pseudonocardia sp. [Zhu 2023]
- x * 81000, SDS-PAGE; Thermotoga petrophila [Zhu 2023]
- x * 81000, recombinant His-tagged enzyme, SDS-PAGE, x * 81243, sequence calculation; Thermotoga petrophila [Xie 2015]
- x * 82000, recombinant His-tagged enzyme, SDS-PAGE; Pseudothermotoga thermarum [Pei 2015]
- x * 85600, SDS-PAGE; Mucilaginibacter sp. [Zhu 2023]
- x * 87500, SDS-PAGE; Microbacterium esteraromaticum [Zhu 2023]
- x * 89300, SDS-PAGE; Flavobacterium johnsoniae [Zhu 2023]
- x * 90300, SDS-PAGE; Microbacterium sp. Gsoil167 [Zhu 2023]
- trimer (3 * 102000, SDS-PAGE); Paecilomyces sp. (in: Eurotiomycetes) [Yan 2008]

Molecular weight:
- 102000 Da (3 * 102000, SDS-PAGE); Paecilomyces sp. (in: Eurotiomycetes) [Yan 2008]
- 156000 Da (recombinant His-tagged enzyme, gel filtration); Gordonia terrae [Shin 2015]
- 305000 Da (gel filtration); Paecilomyces sp. (in: Eurotiomycetes) [Yan 2008]

pH optimum:
- 3.5 (at 55°C, in 50 mM formate buffer); Paecilomyces sp. (in: Eurotiomycetes) [Yan 2008]
- 5; Aspergillus versicolor [Lin 2015]
- 5 (recombinant enzyme); Thermotoga petrophila, Pseudothermotoga thermarum [Xie 2015, Pei 2015]
- 5.6 (assay at); Aspergillus sp. [Wan 2015]
- 6 (cell lysate and whole cell); Lacticaseibacillus rhamnosus [Ku 2016]
- 6.5 (recombinant enzyme); Gordonia terrae [Shin 2015]
- 7; Burkholderia sp. GE 17-7, Paenibacillus sp. MBT213 [Fu 2017, Renchinkhand 2017]
- 7 (assay at); Microbacterium esteraromaticum [Huq 2016]

pH range:
- 2.5-5 (pH 2.5: about 45% of maximal activity, pH 5.0: about 45% of maximal activity); Paecilomyces sp. (in: Eurotiomycetes) [Yan 2008]
- 4-6 (over 50% of maximal activity within this range); Thermotoga petrophila [Xie 2015]
- 4.5-6.5 (over 50% of maximal activity within this range); Pseudothermotoga thermarum [Pei 2015]
- 5-8 (activity range); Paenibacillus sp. MBT213 [Renchinkhand 2017]
- 5.5-7.5 (about 60% of maximal activity pH 5.5 and pH 7.5); Gordonia terrae [Shin 2015]
- 6-10 (actiivty range, inactive below); Burkholderia sp. GE 17-7 [Fu 2017]

Temperature optimum:
- 30 °C; Burkholderia sp. GE 17-7 [Fu 2017]
- 30 °C (recombinant enzyme); Gordonia terrae [Shin 2015]
- 35 °C; Paenibacillus sp. MBT213 [Renchinkhand 2017]
- 37 °C; Aspergillus versicolor [Lin 2015]
- 37 °C (assay at); Microbacterium esteraromaticum, Aspergillus sp. [Huq 2016, Wan 2015]
- 40 °C (whole cell); Lacticaseibacillus rhamnosus [Ku 2016]
- 45 °C (assay at); Paecilomyces sp. (in: Eurotiomycetes) [Yan 2008]
- 55 °C; Paecilomyces sp. (in: Eurotiomycetes) [Yan 2008]
- 90 °C (recombinant enzyme); Thermotoga petrophila, Pseudothermotoga thermarum [Xie 2015, Pei 2015]

Temperature range:
- 15-50 °C (activity range, inactive above 50°C, recombinant enzyme); Gordonia terrae [Shin 2015]
- 20-40 °C (activity range, inactive above); Burkholderia sp. GE 17-7 [Fu 2017]
- 25-42 °C (over 50% of maximal activity within this range in vivo); Aspergillus versicolor [Lin 2015]
- 40-60 °C (40°C: about 50% of maximal activity. 60°C: about 60% of maximal activity); Paecilomyces sp. (in: Eurotiomycetes) [Yan 2008]
- 65-100 °C (activity profile of the recombinant enzyme, overview); Pseudothermotoga thermarum [Pei 2015]
- 75-98 °C (over 50% of maximal activity within this range); Thermotoga petrophila [Xie 2015]

pI:
- 5.28 (sequence calculation); Thermotoga petrophila [Xie 2015]

pH stability:
- 3-7 (45°C, 4 h, 10% loss of activity); Paecilomyces sp. (in: Eurotiomycetes) [Yan 2008]
- 3.5-5 (45°C, 4 h, 5% loss of activity); Paecilomyces sp. (in: Eurotiomycetes) [Yan 2008]
- 3.5-7.5 (purified recombinant His-tagged enzyme, completely stable at pH 7.5, 50% activity at pH 3.5); Thermotoga petrophila [Xie 2015]
- 4.5-7.5 (purified recombinant His-tagged enzyme, 80% activity remaining at pH 4.5-7.5); Pseudothermotoga thermarum [Pei 2015]
- 5.5 (purified recombinant His-tagged enzyme, completely stable at); Pseudothermotoga thermarum [Pei 2015]

Thermal stability:
- 50 °C (pH 3.5, 4 h, 10.4% loss of activity); Paecilomyces sp. (in: Eurotiomycetes) [Yan 2008]
- 55 °C (pH 3.5, 4 h, 81.5% loss of activity); Paecilomyces sp. (in: Eurotiomycetes) [Yan 2008]
- 70 °C (purified recombinant His-tagged enzyme, pH 5.0, about 90% activity remaining after 180 min); Thermotoga petrophila [Xie 2015]
- 80 °C (purified recombinant His-tagged enzyme, pH 5.0, about 70% activity remaining after 180 min); Thermotoga petrophila [Xie 2015]
- 85 °C (purified recombinant His-tagged enzyme, pH 5.0, about 90% activity remaining after 120 min); Pseudothermotoga thermarum [Pei 2015]
- 90 °C (purified recombinant His-tagged enzyme, pH 5.0, 50% activity remaining after 60 min, 40% after 120 min); Pseudothermotoga thermarum [Pei 2015]
- 90 °C (purified recombinant His-tagged enzyme, pH 5.0, about 45% activity remaining after 180 min); Thermotoga petrophila [Xie 2015]
- 95 °C (purified recombinant His-tagged enzyme, pH 5.0, about 10% activity remaining after 120 min, 20% after 60 min); Pseudothermotoga thermarum [Pei 2015]

Stability:
- Ca2+ and Mn2+ stabilize the purified recombinant enzyme; Thermotoga petrophila [Xie 2015]
- whole-cell homogenates show the highest beta-glucosidase activity when compared with disrupted cell suspensions. The cell disruption step significantly decreases the beta-glucosidase activity; Lacticaseibacillus rhamnosus [Ku 2016]

Cloning:
- gene Theth_1706, DNA and amino acid sequence determination and analysis, sequence comparisons, recombinant expression of His-tagged enzyme in Escherichia coli strain JM109(DE3); Pseudothermotoga thermarum [Pei 2015]
- gene Tpet_0898, DNA and amino acid sequence determination and analysis, sequence comparisons, recombinant expression of His-tagged enzyme in Escherichia coli strain BL21(DE3) partly in inclusion bodies, method optimization; Thermotoga petrophila [Xie 2015]
- recombinant enzyme expression in Escherichia coli strain BL21(DE3); Microbacterium esteraromaticum [Huq 2016]
- recombinant expression of His-tagged enzyme in Escherichia coli strain BL21(DE3); Gordonia terrae [Shin 2015]

Purification:
- only two chromatographic steps, QSepharose FF and microcrystalline cellulose column in sequence, are required to purify the enzyme to homogeneity; Paecilomyces sp. (in: Eurotiomycetes) [Yan 2008]
- recombinant His-tagged enzyme 2.9fold from Escherichia coli strain BL21(DE3) by heat treatment and nickel affinity chromatography; Pseudothermotoga thermarum [Pei 2015]
- recombinant His-tagged enzyme 6.1fold from Escherichia coli strain BL21(DE3) by heat treatment and nickel affinity chromatography; Thermotoga petrophila [Xie 2015]
- recombinant His-tagged enzyme from Escherichia coli strain BL21(DE3) by nickel affinity chromatography; Gordonia terrae [Shin 2015]

Application:
- synthesis (industrial applications of Lactobacillus rhamnosus strain GG to the biocatalysis of ginsenosides and/or other phytochemicals); Lacticaseibacillus rhamnosus [Ku 2016]
- synthesis (the beta-galactosidase from Aspergillus sp. can be useful for the mass production of rare ginsenosides); Aspergillus sp. [Wan 2015]
- synthesis (the beta-glucosidase activity of Paenibacillus sp. MBT213 strain may be utilized in development of variety of health foods, dairy foods and pharmaceutical products); Paenibacillus sp. MBT213 [Renchinkhand 2017]

Names used:
- cf. EC 3.2.1.191; Aspergillus sp. [Wan 2015]
- cf. EC 3.2.1.21; Thermotoga petrophila, Pseudothermotoga thermarum [Xie 2015, Pei 2015]
- see also EC 3.2.1.194; Microbacterium esteraromaticum [Huq 2016]
- see also EC 3.2.1.194 and EC 3.2.1.191; Gordonia terrae [Shin 2015]
- BGL3T; Pseudothermotoga thermarum [Pei 2015]
- BglBX10; Flavobacterium johnsoniae [Zhu 2023]
- BglG167b; Microbacterium sp. Gsoil167 [Zhu 2023]
- BglPC28; Pseudonocardia sp. [Zhu 2023]
- BglQM; Mucilaginibacter sp. [Zhu 2023]
- bgp1; Microbacterium esteraromaticum [Huq 2016, Zhu 2023]
- bgp1C (UniProt); Microbacterium esteraromaticum [Huq 2016]
- bgp1C (UniProt, gene name); Microbacterium esteraromaticum [Huq 2016]
- ebgl3; Thermotoga petrophila [Zhu 2023]
- GH3 beta-glucosidase; Pseudothermotoga thermarum [Pei 2015]
- ginsenoside Rb1-converting enzyme; Aspergillus versicolor [Lin 2015]
- Theth_1706; Pseudothermotoga thermarum [Pei 2015]
- Tpebgl3; Thermotoga petrophila [Xie 2015]
- Tpet_0898; Thermotoga petrophila [Xie 2015]
- Tt-BGL; Pseudothermotoga thermarum [Pei 2015]

References:
[Yan 2008] Yan, Q.; Zhou, W.; Li, X.; Feng, M.; Zhou, P. Purification method improvement and characterization of a novel ginsenoside-hydrolyzing beta-glucosidase from Paecilomyces Bainier sp. 229 (2008), Biosci. Biotechnol. Biochem., 72, 352-359.
[Lin 2015] Lin, F.; Guo, X.; Lu, W. Efficient biotransformation of ginsenoside Rb1 to Rd by isolated Aspergillus versicolor, excreting beta-glucosidase in the spore production phase of solid culture (2015), Antonie van Leeuwenhoek, 108, 1117-1127 .
[Huq 2016] Huq, M.; Siraj, F.; Kim, Y.; Yang, D. Enzymatic transformation of ginseng leaf saponin by recombinant beta-glucosidase (bgp1) and its efficacy in an adipocyte cell line (2016), Biotechnol. Appl. Biochem., 63, 532-538 .
[Fu 2017] Fu, Y.; Yin, Z.H.; Yin, C.Y. Biotransformation of ginsenoside Rb1 to ginsenoside Rg3 by endophytic bacterium Burkholderia sp. GE 17-7 isolated from Panax ginseng (2017), J. Appl. Microbiol., 122, 1579-1585 .
[Shin 2015] Shin, K.; Lee, H.; Oh, D. Substrate specificity of beta-glucosidase from Gordonia terrae for ginsenosides and its application in the production of ginsenosides Rg3, Rg2, and Rh1 from ginseng root extract (2015), J. Biosci. Bioeng., 119, 497-504 .
[Xie 2015] Xie, J.; Zhao, D.; Zhao, L.; Pei, J.; Xiao, W.; Ding, G.; Wang, Z. Overexpression and characterization of a Ca2+ activated thermostable beta-glucosidase with high ginsenoside Rb1 to ginsenoside 20(S)-Rg3 bioconversion productivity (2015), J. Ind. Microbiol. Biotechnol., 42, 839-850 .
[Ku 2016] Ku, S.; You, H.J.; Park, M.S.; Ji, G.E. Whole-cell biocatalysis for producing ginsenoside Rd from Rb1 using Lactobacillus rhamnosus GG (2016), J. Microbiol. Biotechnol., 26, 1206-1215 .
[Pei 2015] Pei, J.; Xie, J.; Yin, R.; Zhao, L.; Ding, G.; Wang, Z.; Xiao, W. Enzymatic transformation of ginsenoside Rb1 to ginsenoside 20(S)-Rg3 by GH3 beta-glucosidase from Thermotoga thermarum DSM 5069 T (2015), J. Mol. Catal. B, 113, 104-109 .
[Renchinkhand 2017] Renchinkhand, G.; Cho, S.H.; Urgamal, M.; Park, Y.W.; Nam, J.H.; Bae, H.C.; Song, G.Y.; Nam, M.S. Characterization of Paenibacillus sp. MBT213 isolated from raw milk and its ability to convert ginsenoside Rb1 into ginsenoside Rd from Panax ginseng (2017), Korean J. Food Sci. Anim. Resour., 37, 735-742 .
[Wan 2015] Wan, H.; Li, D. Highly efficient biotransformation of ginsenoside Rb1 and Rg3 using beta-galactosidase from Aspergillus sp. (2015), RSC Adv., 5, 78874-78879 .
[Zhu 2023] Zhu, H.; Zhang, R.; Huang, Z.; Zhou, J. Progress in the conversion of ginsenoside Rb1 into minor ginsenosides using beta-glucosidases (2023), Foods, 12, 397.